Organism: Granulibacter bethesdensis CGDNIH1
EC: 1.21.98.4
Specific function: Catalyzes the cross-linking of a glutamate residue and a tyrosine residue in the PqqA protein as part of the biosynthesis of pyrroloquinoline quinone (PQQ).
Domains: Radical_SAM (PF04055), SPASM (PF13186)

Pathways:
pyrroloquinoline quinone biosynthesis

Associated metabolites:
Pyrroloquinoline

Gene Ontology:
Biological process: pyrroloquinoline quinone biosynthetic process
Molecular function: cyclase activity; S-adenosyl-L-methionine binding; oxidoreductase activity; iron ion binding; 4 iron, 4 sulfur cluster binding

References:
PMID 17827295

Protein: PqqA peptide cyclase (gene PQQE, UniProt Q0BQS8, HMDBP14149); also called Coenzyme PQQ synthesis protein E, Pyrroloquinoline quinone biosynthesis protein E